Pathway figure: Schematic representation showing various signaling pathways regulating distinct aspects of a tumor and current status of their therapeutic exploitation
Paper: Current Understanding on EGFR and Wnt/β-Catenin Signaling in Glioma and Their Possible Crosstalk. Indranil Paul, et al. Genes Cancer. 2013 Nov;4(11-12):427-446. PMC3877660, F3

Caption: Schematic representation showing various signaling pathways regulating distinct aspects of a tumor and current status of their therapeutic exploitation. The figure also highlights windows that can be actively considered for future drug development. A tumor (central pink circle) can be thought of being therapeutically targeted at its 3 cardinal features: growth and survival, angiogenesis, and stem cells (red bars). Research, in turn, has shown that these 3 properties are being driven by certain major cellular signaling pathways (green closed circles), which have been the center of attraction for clinical intervention. All these signaling pathways exhibit extensive crosstalk (yellow open circle) and thus both these individual pathways (classically) and their interjunctions (combinatorial approach, more recently) have been used for drug development, as shown in the figure. For example, cilengitide has been shown to be both anti-angiogenic and also inhibits proliferation of glioma stem cells. The figure clearly shows that most drug development efforts have been concentrated toward the angiogenesis and growth/survival properties. However, drugs targeting angiogenesis and stem cells combinatorially are relatively unexplored. The inset box lists drugs that target generalized housekeeping properties of tumor cells in contrast to a specific signaling pathway.
